DTTP biosynthesis in Mycoplasmoides genitalium (strain ATCC 33530 / DSM 19775 / NCTC 10195 / G37) (Mycoplasma genitalium)

Class: Pyrimidine metabolism

Member: Thymidylate synthase, gene thyA (MG227), UniProt P47469, EC 2.1.1.45
  dUMP + (6R)-5,10-methylene-5,6,7,8-tetrahydrofolate = 7,8-dihydrofolate + dTMP [RHEA:12104]
  Location: Cytoplasm
  Function: Catalyzes the reductive methylation of 2'-deoxyuridine-5'-monophosphate (dUMP) to 2'-deoxythymidine-5'-monophosphate (dTMP) while utilizing 5,10-methylenetetrahydrofolate (mTHF) as the methyl donor and reductant in the reaction, yielding dihydrofolate (DHF) as a by-product. This enzymatic reaction provides an intracellular de novo source of dTMP, an essential precursor for DNA biosynthesis.
  Evidence for the pathway: by sequence model
